Organism: Bacillus subtilis 168
Source: SubtiWiki functional category

Genes and their functions:
- bmrA (BSU_34820): multiple antibiotic resistance
   product: multidrug ABC transporter (ATP-binding protein)
   localization: membrane [PMID 10092453]
- bmrC (BSU_09710): multiple antibiotic resistance
   product: multidrug ABC transporter (ATP-binding protein)
   localization: cell membrane [PMID 10092453]
- bmrD (BSU_09720): multiple antibiotic resistance
   product: multidrug ABC transporter (ATP-binding protein)
   localization: cell membrane [PMID 10092453]
- lnrL (BSU_08310): resistance to linearmycin
   product: ABC transporter (ATP-binding protein)
   localization: membrane associated (via lnrM-lnrN) [PMID 10092453]
- lnrM (BSU_08320): resistance to linearmycin
   product: ABC transporter (membrane protein)
   localization: cell membrane (according to UniProt)
- lnrN (BSU_08330): resistance to linearmycin
   product: ABC transporter (membrane protein)
   localization: cell membrane (according to UniProt)
- albC (BSU_37390): export of antilisterial bacteriocin (subtilosin)
   product: ABC transporter (ATP-binding protein)
   localization: membrane associated (via albD) [PMID 10092453]
- albD (BSU_37400): export of antilisterial bacteriocin (subtilosin)
   product: ABC transporter (membrane protein)
   localization: cell membrane (according to UniProt)
- sunT (BSU_21470): sublancin export and processing
   product: sublancin 168 lantibiotic ABC transporter
   localization: membrane [PMID 10092453]
- bceA (BSU_30380): protection of cell wall biosynthetic targets from inhibition by antimicrobial peptides
   product: ABC transporter (ATP-binding protein) for target protection of cell wall synthesis
   reaction: releaves intermediates of the lipid II cycle from the inhibitory interaction with antimicrobial peptides such as bacitracin [PMID 31871088]
   effectors: the activity of the bceA-bceB ABC transporter is inhibited by heptaprenyl pyrophosphate which accumulates in a ytpB mutant [PMID 24806199]
   localization: membrane associated (via bceB) [PMID 12890034]
- bceB (BSU_30370): protection of cell wall biosynthetic targets from inhibition by antimicrobial peptides
   product: ABC transporter for target protection of cell wall synthesis
   reaction: binds bacitracin, KD: 60 nM [PMID 25118291]; inhibits bceS autophosphorylation activity in the absence of bacitracin [PMID 25118291]; releaves intermediates of the lipid II cycle from the inhibitory interaction with antimicrobial peptides such as bacitracin [PMID 31871088]
   effectors: the activity of the bceA-bceB ABC transporter is inhibited by heptaprenyl pyrophosphate which accumulates in a ytpB mutant [PMID 24806199]
   localization: cell membrane (according to UniProt)
- epeA (BSU_40150): control of liaR-liaS activity
   product: ABC transporter, ATP-binding protein
   localization: membrane associated (via epeB) [PMID 10092453]
- epeB (BSU_40140): control of liaR-liaS activity
   product: ABC transporter, permease
   localization: cell membrane [PMID 10092453]
- psdA (BSU_34700): export of toxic peptides
   product: ABC transporter (ATP-binding protein)
   localization: membrane associated (via psdB) [PMID 10092453]
- psdB (BSU_34690): export of toxic peptides
   product: ABC transporter (permease)
   localization: cell membrane (according to UniProt)
- skfE (BSU_01950): export of the spore killing factor skfA
   product: ABC transporter (ATP-binding protein)
   EC: 3.6.3.25
   reaction: ATP + H2O + sulfate => ADP + H+ + phosphate + sulfate (according to UniProt); ATP + H2O + thiosulfate => ADP + H+ + phosphate + thiosulfate (according to UniProt)
   localization: cell membrane (according to UniProt)
- skfF (BSU_01960): export of the spore killing factor skfA
   product: ABC transporter (permease)
   localization: cell membrane (according to UniProt)
- yknY (BSU_14360): resistance to sdpC toxin
   product: ABC transporter (ATP-binding protein, exporter)
   localization: membrane associated (via yknZ) [PMID 10092453]
- yknZ (BSU_14370): resistence against sdpC toxin
   product: ABC transporter (permease)
   localization: cell membrane (according to UniProt)
- yxdL (BSU_39640): export of toxic peptides
   product: ABC transporter (ATP-binding protein)
   localization: plasma membrane (according to UniProt)
- yxdM (BSU_39630): export of toxic peptides
   product: ABC transporter (permease)
   localization: cell membrane (according to UniProt)
- yxlF (BSU_38660): unknown
   product: ABC transporter (ATP-binding protein)
- yxlG (BSU_38650): unknown
   product: ABC transporter (membrane protein)
   localization: cell membrane (according to UniProt)
- tagG (BSU_35710): Biosynthesis of teichoic acid
   product: ABC transporter for teichoic acid translocation (permease)
   localization: cell membrane (according to UniProt)
   essential: yes
- tagH (BSU_35700): Biosynthesis of teichoic acid
   product: ABC transporter for teichoic acid translocation (ATP-binding protein)
   EC: 3.6.3.40
   reaction: ATP + H2O + teichoic acid(Side 1) => ADP + phosphate + teichoic acid(Side 2) (according to UniProt)
   localization: membrane associated (via tagG) [PMID 10092453]
   essential: yes
- natA (BSU_02750): sodium export
   product: Na+ ABC transporter (export) (ATP-binding protein)
   reaction: ATP + H2O + Na+ => ADP + H+ + Na+ + phosphate (according to UniProt)
   localization: membrane associated (via natB) [PMID 10092453]
- natB (BSU_02760): sodium export
   product: Na+ ABC transporter (export) (membrane protein)
   reaction: ATP + H2O + Na+ => ADP + H+ + Na+ + phosphate (according to UniProt)
   localization: cell membrane (according to UniProt)
- ycbN (BSU_02570): unknown
   product: ABC transporter (ATP-binding protein)
- ycbO (BSU_02580): unknown
   localization: cell membrane (according to UniProt)
- yclH (BSU_03730): unknown
   product: ABC transporter (ATP-binding protein)
   localization: membrane associated (via yclI) [PMID 10092453]
- yclI (BSU_03740): unknown
   product: ABC transporter (membrane protein)
   localization: cell membrane (according to UniProt)
- ydbJ (BSU_04490): unknown
   product: ABC transporter (ATP-binding protein)
   localization: membrane associated (via ydbK) [PMID 10092453]
- ydbK (BSU_04500): unknown
   product: ABC transporter (membrane protein)
   localization: cell membrane (according to UniProt)
- yfiB (BSU_08210): unknown
   product: ABC transporter (ATP-binding protein)
   localization: cell membrane [PMID 10092453]
- yfiC (BSU_08220): unknown
   product: ABC transporter (membrane protein)
   localization: cell membrane [PMID 10092453]
- ygaD (BSU_08690): export of polymiyxin B
   product: ABC-type exporter for polymyxin B
   reaction: binding and export of polymyxin B [PMID 39924090]
   localization: cell membrane [PMID 10092453]
- yhaP (BSU_09900): unknown
   product: ABC transporter (membrane protein)
   localization: cell membrane (Septum) [PMID 16479537]
- yhaQ (BSU_09890): unknown
   product: ABC transporter (ATP-binding protein)
   localization: membrane associated (via yhaP) [PMID 10092453]
- yhcE (BSU_09050): unknown
   product: ABC transporter (membrane protein)
   localization: cell membrane (according to UniProt)
- yhcG (BSU_09070): unknown
   product: ABC transporter (ATP-binding protein)
   localization: membrane (via yhcE) [PMID 10092453]
- yhcH (BSU_09080): unknown
   product: ABC transporter (ATP-binding protein)
   localization: membrane associated (via yhcI) [PMID 10092453]
- yhcI (BSU_09090): unknown
   product: ABC transporter (membrane protein)
   localization: cell membrane (according to UniProt)
- yknU (BSU_14320): unknown
   product: ABC transporter (ATP-binding protein)
   localization: cell membrane [PMID 10092453]
- yknV (BSU_14330): unknown
   product: ABC transporter (membrane protein)
   localization: cell membrane [PMID 10092453]
- ythP (BSU_30010): unknown
   product: ABC transporter (ATP-binding protein)
- ythQ (BSU_30000): unknown
   product: ABC transporter (membrane protein)
   localization: cell membrane (according to UniProt)
- yvfR (BSU_34090): unknown
   product: ABC transporter (ATP-binding protein)
   localization: plasma membrane (according to UniProt)
- yvfS (BSU_34080): unknown
   product: ABC transporter (transmembrane subunit)
   localization: cell membrane (according to UniProt)
- yvrN (BSU_33260): unknown
   product: ABC transporter (membrane protein)
   localization: cell membrane (according to UniProt)
- yvrO (BSU_33270): unknown
   product: ABC transporter (ATP-binding protein)
   modification: phosphorylated on Arg-161 [PMID 22517742]
   localization: membrane associated (via yvrN) [PMID 10092453]
- ywjA (BSU_37230): unknown
   product: ABC transporter (ATP-binding protein)
   localization: cell membrane (according to UniProt)
- yybJ (BSU_40620): unknown
   product: ABC transporter (ATP-binding protein)
- yybK (BSU_40610): unknown
   product: ABC transporter (membrane protein)
- yybL (BSU_40600): unknown
   product: ABC transporter (permease)

The category is: Exporters

Parent categories: Cellular processes > Transporters > ABC transporters

Sub-categories: Export of antibiotic substances; Export of cell wall components; Exporters of unknown function; Export of peptides; Export of ions
